Curated chemical-gene interactions, Comparative Toxicogenomics Database
Organism: Homo sapiens

The compound results in increased expression of mRNA:
- AMPD3, FTH1, FTL, GCLM, HMOX1, MYC, NQO1, SEL1L3, SLC7A11, SQSTM1, TRIM16L, TXNRD1 (PMID 24211530)
- APAF1, BAK1, BAX, BBC3, BCL2, BOK, CASP8, CASP9, TANK (PMID 29792945)
- TNFRSF10B, TNFRSF9 (PMID 22723965)

The compound results in decreased expression of mRNA:
- BCL2L11, CASP2, DIABLO (PMID 29792945)
- SYNE2, TNNT2 (PMID 24211530)
- TNFRSF10A (PMID 22723965)

Interactions in context:
- CHST11 gene SNP affects the susceptibility to the compound (PMID 25622337)
- DNER gene SNP affects the susceptibility to the compound (PMID 25622337)
- GSTM1 gene polymorphism affects the susceptibility to the compound (PMID 15091291)
- KCP gene SNP affects the susceptibility to the compound (PMID 25622337)

Effects on cell and tissue processes:
- the compound results in increased DNA modification, in HL-60 Cells (PMID 29792945)
- the compound results in increased positive regulation of apoptotic process, in HL-60 Cells (PMID 29792945)
- the compound results in increased protein-DNA covalent cross-linking, in HL-60 Cells (PMID 29792945)
- the compound affects response to oxidative stress, in Bronchi, Epithelial Cells, Cell Line (PMID 24211530)

Compound: Epichlorohydrin (MeSH D004811)
